# cyclin dependent kinase 6
Class: enzyme
Family: CDK4 subfamily
Genes: human CDK6; mouse Cdk6; rat Cdk6

Ligands:
Approved drug: abemaciclib (inhibitor, inhibition; pIC50 8.0; human; PMID 24919854)
Approved drug: bireociclib (inhibitor, inhibition; pIC50 7.2; human; PMID 40013319)
Approved drug: culmerciclib (inhibitor, inhibition; pIC50 9.3; human; PMID 38670537)
Approved drug: dalpiciclib (inhibitor, inhibition; pIC50 8.2; human)
Approved drug: lerociclib (inhibitor, inhibition; pIC50 8.3; human)
Approved drug: palbociclib (inhibitor, inhibition; pIC50 7.8; human; PMID 15542782)
Approved drug: palbociclib (inhibitor, inhibition; pIC50 7.4; human)
Approved drug: palbociclib (inhibitor, inhibition; pIC50 8.0; human; PMID 31330105)
Approved drug: tibremciclib (inhibitor, inhibition; pIC50 7.7; human)
Approved drug: trilaciclib (inhibitor, inhibition; pIC50 8.4; human; PMID 26826116)
AT-7519 (inhibitor, inhibition; pIC50 6.8; human; PMID 19174555)
BSJ-03-123 (inhibitor, inhibition; pIC50 7.4; human; PMID 30802347)
BSJ-03-204 (inhibitor, inhibition; pIC50 8.0; human; PMID 30802347)
BSJ-04-132 (inhibitor, inhibition; pIC50 7.5; human; PMID 30802347)
CP-10 (inhibitor, inhibition; pIC50 6.6; human; PMID 31330105)
Cdk/Crk inhibitor (inhibitor, inhibition; pIC50 6.6; human; PMID 18077363)
INCB127443 (inhibitor, inhibition; pIC50 7.1; human)
PF-06873600 (inhibitor, inhibition; pKi 10.1; human)
PRT3645 (inhibitor, inhibition; pIC50 7.7; human)
RGB-286638 (inhibitor, inhibition; pIC50 7.3; human; PMID 23807770)
atirmociclib (inhibitor, inhibition; pKi 7.9; human)
cimpuciclib (inhibitor, inhibition; pIC50 8.0; human)
crozbaciclib (inhibitor, inhibition; pIC50 9.0; human; PMID 29247857)
inixaciclib (inhibitor, inhibition; pIC50 9.0; human)
narazaciclib (inhibitor, inhibition; pIC50 8.0; human; PMID 24417566)
tanuxiciclib (inhibitor, inhibition; pIC50 7.5; human)
ulecaciclib (inhibitor, inhibition; pKi 7.8; human; PMID 28156111)
voruciclib (inhibitor, inhibition, non-selective; pIC50 6.7; human; PMID 26606677)
vustanaciclib (inhibitor, inhibition; pIC50 8.0; human)
reziciclideg (binding; human; PROTAC degrader)